Type: synthetic organic

Targets:
1. A1 receptor [ADORA1] (antagonist, selective; pKi 5.5; human; PMID 17469811, 20137946)
2. A2A receptor [ADORA2A] (antagonist, selective; pKi 6.0; human; PMID 17469811, 20137946)
3. A2B receptor [ADORA2B] (antagonist, selective; pKi 7.8; human; PMID 17469811, 20137946)
4. A3 receptor [ADORA3] (antagonist, selective; pKi 6.0; human; PMID 17469811, 20137946)

Ligand: LAS38096